Schematic of somatostatin signaling, pathological regulators and biological functions relevant to affect regulation
Reduced brain somatostatin in mood disorders: a common pathophysiological substrate and drug target?. Li-Chun Lin, et al. Front Pharmacol. 2013;4:110. PMC3766825, F1

Schematic of somatostatin signaling, pathological regulators and biological functions relevant to affect regulation. Somatostatin pathway activity is responsive to (left panel), and regulates (right panel), several biological events, and molecular and cellular properties that have been linked to mood disturbances. Somatostatin and somatostatin-expressing interneurons are key conduits for regulating incoming information and pyramidal cell function. In contrast, other GABA neurons subtypes targeting the perisomatic pyramidal cell compartment are mostly not affected in major depression. NPY, neuropeptide Y; PYR, pyramidal neuron; PV, parvalbumin.

Candidate Homo sapiens genes, from OCR of the figure and alias matching: PLXNA3, HPSE, NPY
